Angiogenic content of microparticles in patients with diabetes and coronary artery disease predicts networks of endothelial dysfunction
Angiogenic content of microparticles in patients with diabetes and coronary artery disease predicts networks of endothelial dysfunction. Isra Marei, et al. Cardiovasc Diabetol. 2022;21:17. PMC8812242, F6

Ingenuity Pathway Analysis (IPA) of the differentially expressed angiogenic factors. The top panel shows data analysis of all compared study groups. The middle panel shows comparisons of healthy controls against all T2D patients compiled (with and without CAD), and the bottom panel shows comparisons between healthy T2D and the ones with CAD compiled. A, D, G Top networks and associated diseases/functions, with scores and associated molecules, obtained from IPA. B, E, H Representation of the most highly rated network in IPA. Highlighted are the differentially expressed molecules and relationships where the interaction is direct. C, F, I IPA prediction of the interactive network associated with the differentially expressed proteins in relation to CAD and their effect on endothelial function. Green: decreased measurement, blue: predicted inhibition, Orange: predicted activation. Straight-line: direct interaction, segmented line: indirect relationship. Data was generated by QIAGEN’s Ingenuity ® Pathway Analysis application (www.qiagen.com/ingenuity)

Possible Homo sapiens genes, matched automatically to the figure's text: ANC, TOB2, TH, AGA, MAL
Possible Mus musculus genes, matched automatically to the figure's text: Tob2, wd, fm, Th, oe, Aga, Mal
